Organism: Anaplasma marginale (strain Florida)

Sub-pathway: heme O from protoheme
Step 1 of 1: Protoheme IX farnesyltransferase, gene ctaB (AMF_768), UniProt B9KGP6, EC 2.5.1.141
  heme b + (2E,6E)-farnesyl diphosphate + H2O = Fe(II)-heme o + diphosphate [RHEA:28070]
  Location: Cell inner membrane; Multi-pass membrane protein
  Evidence for the pathway: by sequence model

Pathway: heme O biosynthesis (porphyrin-containing compound metabolism) in Anaplasma marginale (strain Florida).
